Primary bile acid biosynthesis
Source: KEGG, through Pathway Commons. Organism: Homo sapiens.
Linked maps: Steroid biosynthesis
These relations were computed from reaction records, so a cited paper may support only one of the underlying steps.

Relations between its molecules:
ACOX2 catalyses a step that precedes the step catalysed by AKR1D1, AMACR; CH25H [PMID 8387517, 9852097]; HSD17B4 [PMID 8387517, 8902629, 8943006, 9089413, 9271077, 10709654 and 3 more].
AKR1C4 catalyses a step that precedes the step catalysed by AKR1D1 [PMID 18624455, 21570127]; CYP27A1.
AKR1D1 catalyses a step that precedes the step catalysed by ACOX2; AKR1C4 [PMID 7508385, 11158055, 12543708, 12604236, 18624455]; CH25H [PMID 9852097].
AMACR catalyses a step that precedes the step catalysed by ACOX2 [PMID 7649182, 8387517, 8943006, 9271077, 10655068, 10709654 and 6 more]; SLC27A5.
BAAT catalyses a step that precedes the step catalysed by SCP2 [PMID 1703300, 8034703, 8656081, 9153233, 9245689, 10092594 and 14 more]; SLC27A5 [PMID 2037576, 8034703, 9153233, 10092594, 10479480, 10578051 and 18 more].
CH25H catalyses a step that precedes the step catalysed by ACOX2 [PMID 8387517, 9852097]; AKR1D1 [PMID 9852097]; CYP7B1 [PMID 9802883, 9852097, 10588945, 18252231, 18855023, 19439420 and 1 more].
CYP27A1 catalyses a step that precedes the step catalysed by AKR1C4, SLC27A5; CYP7A1 [PMID 8078928, 8443234, 8496670, 9215552, 9660774, 10882719 and 8 more]; CYP7B1 [PMID 8443234, 8496670, 9215552, 9660774, 10588945, 11408283 and 8 more].
CYP39A1 catalyses a step that precedes the step catalysed by HSD3B7 [PMID 10748047, 11067870, 12679481].
CYP46A1 catalyses a step that precedes the step catalysed by CYP39A1 [PMID 10377398, 10748047, 11969205, 14640697].
CYP7A1 catalyses a step that precedes the step catalysed by CH25H; CYP27A1 [PMID 8078928, 8443234, 8496670, 9215552, 9660774, 11408283 and 9 more]; CYP46A1 [PMID 14640697, 19286353, 30709899]; HSD3B7 [PMID 2384150, 9802883, 10588945, 11067870, 12093894, 12543708 and 2 more].
CYP7B1 catalyses a step that precedes the step catalysed by HSD3B7 [PMID 2384150, 9802883, 10588945, 11067870, 12093894, 12543708 and 1 more].
HSD17B4 catalyses a step that precedes the step catalysed by ACOX2 [PMID 7775433, 10407780, 11181649]; SCP2 [PMID 1679347, 1703300, 7487879, 8188243, 8656081, 8902629 and 12 more].
HSD3B7 catalyses a step that precedes the step catalysed by CYP27A1, CYP7A1.
SCP2 catalyses a step that precedes the step catalysed by BAAT [PMID 1703300, 8034703, 9153233, 10092594, 10578051, 10706581 and 10 more]; HSD17B4 [PMID 1679347, 3821403, 7487879, 7876265, 8188243, 9827430 and 16 more]; SLC27A5.
SLC27A5 catalyses a step that precedes the step catalysed by AMACR [PMID 7649182]; BAAT [PMID 2037576, 8034703, 9153233, 10092594, 10479480, 10578051 and 12 more]; CYP27A1, SCP2.
3alpha,7alpha-dihydroxy-5beta-cholestan-26-oic acid is consumed under control of CYP27A1, SLC27A5.
Each of 5beta-cholestane-3alpha,7alpha,26-triol, 7alpha,26-dihydroxycholest-4-en-3-one is consumed under control of CYP27A1.
acceptor is consumed under control of ACOX2 [PMID 8387517].
coenzyme A is consumed under control of BAAT, SCP2, SLC27A5.
glycine is consumed under control of BAAT [PMID 11980911].
choloyl-CoA is consumed under control of BAAT, SCP2.
propionyl-CoA is consumed under control of SCP2.
taurine is consumed under control of BAAT [PMID 10884298, 11980911].
adenosine 5'-monophosphate is consumed under control of SLC27A5 [PMID 6639941].
cholesterol is consumed under control of CH25H [PMID 9852097]; CYP27A1 [PMID 1708392, 8078928, 8443234, 8496670, 9215552, 9660774 and 9 more]; CYP46A1 [PMID 10377398, 11969205, 14640697, 19286353]; CYP7A1 [PMID 1175606, 2384150, 7925343, 11013305, 12093894, 12543708 and 3 more].
Each of 3alpha,7alpha,12alpha-trihydroxy-5beta-cholestan-26-al, 3alpha,7alpha-dihydroxy-5beta-cholestan-26-al is consumed under control of CYP27A1 [PMID 1708392, 9660774].
5beta-cholestane-3alpha,7alpha,12alpha-triol is consumed under control of AKR1C4; CYP27A1 [PMID 1708392, 2019602, 7915755, 8827518, 9660774, 16278884].
chenodeoxycholic acid is consumed under control of SLC27A5.
5beta-cholestane-3alpha,7alpha,12alpha,26-tetrol is consumed under control of CYP27A1 [PMID 1708392, 9210654, 9660774].
hydrogen donor is consumed under control of ACOX2; CH25H [PMID 9852097].
7alpha-hydroxycholesterol is consumed under control of CYP7A1; HSD3B7 [PMID 11067870, 12679481].
Each of glycocholic acid, taurocholic acid is consumed under control of BAAT.
26-hydroxycholesterol is consumed under control of CYP27A1 [PMID 9660774]; CYP7A1, CYP7B1 [PMID 9802883, 10588945].
Each of 7alpha-hydroxycholest-4-en-3-one, 7alpha,25-dihydroxycholesterol, 3beta,7alpha-Dihydroxy-5-cholestenoate is consumed under control of HSD3B7.
3alpha,7alpha,12alpha-trihydroxy-5beta-cholestan-26-oic acid is consumed under control of CYP27A1 [PMID 9210654, 9660774]; SLC27A5 [PMID 10479480, 10749848, 11980911].
Each of 7alpha,26-dihydroxycholesterol, (24S)-7alpha,24-dihydroxycholesterol is consumed under control of HSD3B7 [PMID 11067870, 12679481].
7alpha,12alpha-dihydroxy-5beta-cholestan-3-one is consumed under control of AKR1C4 [PMID 11158055, 12543708]; AKR1D1.
7alpha-hydroxy-5beta-cholestan-3-one is consumed under control of AKR1C4 [PMID 11158055, 12543708].
3alpha,7alpha,12alpha-trihydroxy-24-oxo-5beta-cholestan-26-oyl-CoA is consumed under control of HSD17B4; SCP2 [PMID 1703300, 10706581, 12543708].
3alpha,7alpha-dihydroxy-5beta-cholest-24-enoyl-CoA is consumed under control of ACOX2 [PMID 11181649]; HSD17B4 [PMID 8902629, 16766224].
3alpha,7alpha,24-trihydroxy-5beta-cholestan-26-oyl-CoA is consumed under control of HSD17B4 [PMID 8902629, 16766224].
Each of 3alpha,7alpha,12alpha,24-tetrahydroxy-5beta-cholestan-26-oyl-CoA, 3alpha,7alpha-dihydroxy-24-oxo-5beta-cholestan-26-oyl-CoA is consumed under control of HSD17B4.
3alpha,7alpha,12alpha-trihydroxy-5beta-cholest-24-en-26-oyl-CoA is consumed under control of ACOX2.
5beta-cholestane-3alpha,7alpha-diol is consumed under control of AKR1C4; CYP27A1 [PMID 1708392, 2019602, 9660774, 11454857].
7alpha,12alpha-dihydroxycholest-4-en-3-one is consumed under control of AKR1D1 [PMID 7508385, 12543708].
chenodeoxycholoyl-CoA is consumed under control of BAAT [PMID 10817395, 10944470, 11454857, 11673457, 11980911]; SLC27A5.
(24S)-24-hydroxycholesterol is consumed under control of CYP39A1 [PMID 10748047].
(25R)-3alpha,7alpha,12alpha-trihydroxy-5beta-cholestan-26-oyl-CoA is consumed under control of AMACR [PMID 7649182, 10655068, 11060344]; SLC27A5.
25-hydroxycholesterol is consumed under control of CYP7B1 [PMID 9802883, 10588945, 18252231, 18855023, 19439420, 21214876].
3beta-hydroxycholest-5-en-26-oic acid is consumed under control of CYP7B1.
Each of (25S)-3alpha,7alpha,12alpha-Trihydroxy-5beta-cholestan-26-oyl-CoA, (25S)-3alpha,7alpha-Dihydroxy-5beta-cholestanoyl-CoA is consumed under control of ACOX2, AMACR.
(25R)-3alpha,7alpha-Dihydroxy-5beta-cholestanoyl-CoA is consumed under control of AMACR, SLC27A5.
3alpha,7alpha-dihydroxy-5beta-cholestan-26-oic acid is used to produce (25R)-3alpha,7alpha-Dihydroxy-5beta-cholestanoyl-CoA, 3alpha,7alpha-dihydroxy-5beta-cholestan-26-al, adenosine 5'-monophosphate.
5beta-cholestane-3alpha,7alpha,26-triol is used to produce 3alpha,7alpha-dihydroxy-5beta-cholestan-26-al, 5beta-cholestane-3alpha,7alpha-diol.
acceptor is used to produce hydrogen donor [PMID 423207, 1976062, 8301571, 14004224, 14257634, 15734728]; 3alpha,7alpha,12alpha-trihydroxy-5beta-cholest-24-en-26-oyl-CoA, 3alpha,7alpha-dihydroxy-5beta-cholest-24-enoyl-CoA.
coenzyme A is used to produce (25R)-3alpha,7alpha,12alpha-trihydroxy-5beta-cholestan-26-oyl-CoA, (25R)-3alpha,7alpha-Dihydroxy-5beta-cholestanoyl-CoA, adenosine 5'-monophosphate, chenodeoxycholoyl-CoA, choloyl-CoA, glycine, propionyl-CoA, taurine.
glycine is used to produce coenzyme A, glycochenodeoxycholic acid, glycocholic acid.
choloyl-CoA is used to produce 3alpha,7alpha,12alpha-trihydroxy-24-oxo-5beta-cholestan-26-oyl-CoA, coenzyme A, glycocholic acid, taurocholic acid.
propionyl-CoA is used to produce 3alpha,7alpha,12alpha-trihydroxy-24-oxo-5beta-cholestan-26-oyl-CoA, coenzyme A.
taurine is used to produce coenzyme A, taurochenodeoxycholic acid, taurocholic acid.
adenosine 5'-monophosphate is used to produce 3alpha,7alpha,12alpha-trihydroxy-5beta-cholestan-26-oic acid, 3alpha,7alpha-dihydroxy-5beta-cholestan-26-oic acid, ATP, chenodeoxycholic acid, coenzyme A.
cholesterol is used to produce acceptor; 7alpha-hydroxycholesterol [PMID 2384150, 12093894, 12543708]; 26-hydroxycholesterol [PMID 1708392, 10428977]; (24S)-24-hydroxycholesterol [PMID 10377398, 11969205, 14640697]; 25-hydroxycholesterol [PMID 9852097].
3alpha,7alpha,12alpha-trihydroxy-5beta-cholestan-26-al is used to produce 5beta-cholestane-3alpha,7alpha,12alpha,26-tetrol; 3alpha,7alpha,12alpha-trihydroxy-5beta-cholestan-26-oic acid [PMID 1591235, 1708392, 5723340, 5914340, 9660774].
5beta-cholestane-3alpha,7alpha,12alpha-triol is used to produce 5beta-cholestane-3alpha,7alpha,12alpha,26-tetrol [PMID 271969, 1591235, 1708392, 2019602, 4026854, 7077149 and 1 more]; 7alpha,12alpha-dihydroxy-5beta-cholestan-3-one [PMID 1591235, 3459552].
chenodeoxycholic acid is used to produce adenosine 5'-monophosphate, chenodeoxycholoyl-CoA.
5beta-cholestane-3alpha,7alpha,12alpha,26-tetrol is used to produce 3alpha,7alpha,12alpha-trihydroxy-5beta-cholestan-26-al [PMID 1708392, 9660774]; 5beta-cholestane-3alpha,7alpha,12alpha-triol [PMID 271969, 1591235, 4026854, 7077149].
hydrogen donor is used to produce acceptor [PMID 3107223, 3931955, 6406469, 9378846, 10027795, 11050152 and 4 more]; (25S)-3alpha,7alpha,12alpha-Trihydroxy-5beta-cholestan-26-oyl-CoA, (25S)-3alpha,7alpha-Dihydroxy-5beta-cholestanoyl-CoA, 25-hydroxycholesterol.
7alpha-hydroxycholesterol is used to produce cholesterol; 7alpha-hydroxycholest-4-en-3-one [PMID 11067870, 12679481].
glycocholic acid is used to produce choloyl-CoA, glycine.
26-hydroxycholesterol is used to produce 7alpha,26-dihydroxycholesterol [PMID 9802883, 10588945, 11067870, 11181760, 11454857]; 3beta-hydroxycholest-5-en-26-oic acid.
7alpha-hydroxycholest-4-en-3-one is used to produce 7alpha-hydroxycholesterol.
3alpha,7alpha,12alpha-trihydroxy-5beta-cholestan-26-oic acid is used to produce 3alpha,7alpha,12alpha-trihydroxy-5beta-cholestan-26-al, adenosine 5'-monophosphate; (25R)-3alpha,7alpha,12alpha-trihydroxy-5beta-cholestan-26-oyl-CoA [PMID 10479480, 10749848, 11980911].
7alpha,26-dihydroxycholesterol is used to produce 7alpha,26-dihydroxycholest-4-en-3-one [PMID 11067870, 12679481].
7alpha,12alpha-dihydroxy-5beta-cholestan-3-one is used to produce 5beta-cholestane-3alpha,7alpha,12alpha-triol [PMID 1591235, 3459552, 11158055, 12543708]; 7alpha,12alpha-dihydroxycholest-4-en-3-one.
7alpha-hydroxy-5beta-cholestan-3-one is used to produce 5beta-cholestane-3alpha,7alpha-diol [PMID 1554355, 1591235, 3459552, 11158055, 12543708].
3alpha,7alpha,12alpha-trihydroxy-24-oxo-5beta-cholestan-26-oyl-CoA is used to produce 3alpha,7alpha,12alpha,24-tetrahydroxy-5beta-cholestan-26-oyl-CoA, choloyl-CoA; propionyl-CoA [PMID 1703300, 10706581, 12543708].
3alpha,7alpha-dihydroxy-5beta-cholest-24-enoyl-CoA is used to produce (25S)-3alpha,7alpha-Dihydroxy-5beta-cholestanoyl-CoA, acceptor; 3alpha,7alpha,24-trihydroxy-5beta-cholestan-26-oyl-CoA [PMID 8902629, 11181649, 16766224].
3alpha,7alpha,24-trihydroxy-5beta-cholestan-26-oyl-CoA is used to produce 3alpha,7alpha-dihydroxy-5beta-cholest-24-enoyl-CoA; 3alpha,7alpha-dihydroxy-24-oxo-5beta-cholestan-26-oyl-CoA [PMID 8902629, 16766224].
3alpha,7alpha-dihydroxy-5beta-cholestan-26-al is used to produce 3alpha,7alpha-dihydroxy-5beta-cholestan-26-oic acid, 5beta-cholestane-3alpha,7alpha,26-triol.
3alpha,7alpha,12alpha,24-tetrahydroxy-5beta-cholestan-26-oyl-CoA is used to produce 3alpha,7alpha,12alpha-trihydroxy-24-oxo-5beta-cholestan-26-oyl-CoA.
3alpha,7alpha,12alpha-trihydroxy-5beta-cholest-24-en-26-oyl-CoA is used to produce (25S)-3alpha,7alpha,12alpha-Trihydroxy-5beta-cholestan-26-oyl-CoA, acceptor.
5beta-cholestane-3alpha,7alpha-diol is used to produce 5beta-cholestane-3alpha,7alpha,26-triol; 7alpha-hydroxy-5beta-cholestan-3-one [PMID 1554355, 1591235, 3459552].
7alpha,12alpha-dihydroxycholest-4-en-3-one is used to produce 7alpha,12alpha-dihydroxy-5beta-cholestan-3-one [PMID 7508385, 12543708].
3alpha,7alpha-dihydroxy-24-oxo-5beta-cholestan-26-oyl-CoA is used to produce 3alpha,7alpha,24-trihydroxy-5beta-cholestan-26-oyl-CoA.
chenodeoxycholoyl-CoA is used to produce ATP, chenodeoxycholic acid, coenzyme A, glycochenodeoxycholic acid, taurochenodeoxycholic acid.
taurocholic acid is used to produce choloyl-CoA, taurine.
(24S)-24-hydroxycholesterol is used to produce (24S)-7alpha,24-dihydroxycholesterol [PMID 10748047].
7alpha,25-dihydroxycholesterol is used to produce 7alpha,25-dihydroxy-4-cholesten-3-one.
(24S)-7alpha,24-dihydroxycholesterol is used to produce C17331.
(25R)-3alpha,7alpha,12alpha-trihydroxy-5beta-cholestan-26-oyl-CoA is used to produce (25S)-3alpha,7alpha,12alpha-Trihydroxy-5beta-cholestan-26-oyl-CoA, 3alpha,7alpha,12alpha-trihydroxy-5beta-cholestan-26-oic acid, ATP, coenzyme A.
25-hydroxycholesterol is used to produce 7alpha,25-dihydroxycholesterol [PMID 10588945].
Each of 7alpha,26-dihydroxycholest-4-en-3-one, 3beta,7alpha-Dihydroxy-5-cholestenoate is used to produce 7alpha-hydroxy-3-oxo-4-cholestenoic acid.
3beta-hydroxycholest-5-en-26-oic acid is used to produce 3beta,7alpha-Dihydroxy-5-cholestenoate.
(25S)-3alpha,7alpha,12alpha-Trihydroxy-5beta-cholestan-26-oyl-CoA is used to produce (25R)-3alpha,7alpha,12alpha-trihydroxy-5beta-cholestan-26-oyl-CoA, 3alpha,7alpha,12alpha-trihydroxy-5beta-cholest-24-en-26-oyl-CoA, hydrogen donor.
(25R)-3alpha,7alpha-Dihydroxy-5beta-cholestanoyl-CoA is used to produce (25S)-3alpha,7alpha-Dihydroxy-5beta-cholestanoyl-CoA, 3alpha,7alpha-dihydroxy-5beta-cholestan-26-oic acid, ATP, coenzyme A.
(25S)-3alpha,7alpha-Dihydroxy-5beta-cholestanoyl-CoA is used to produce (25R)-3alpha,7alpha-Dihydroxy-5beta-cholestanoyl-CoA, 3alpha,7alpha-dihydroxy-5beta-cholest-24-enoyl-CoA, hydrogen donor.
ACOX2 controls production of (25S)-3alpha,7alpha,12alpha-Trihydroxy-5beta-cholestan-26-oyl-CoA, (25S)-3alpha,7alpha-Dihydroxy-5beta-cholestanoyl-CoA, acceptor; hydrogen donor [PMID 8387517]; 3alpha,7alpha-dihydroxy-5beta-cholest-24-enoyl-CoA [PMID 8387517, 8943006]; 3alpha,7alpha,12alpha-trihydroxy-5beta-cholest-24-en-26-oyl-CoA [PMID 8387517, 8943006, 10709654].
AKR1C4 controls production of 5beta-cholestane-3alpha,7alpha,12alpha-triol, 5beta-cholestane-3alpha,7alpha-diol [PMID 11158055, 12543708]; 7alpha,12alpha-dihydroxy-5beta-cholestan-3-one, 7alpha-hydroxy-5beta-cholestan-3-one.
AKR1D1 controls production of 7alpha,12alpha-dihydroxy-5beta-cholestan-3-one [PMID 7508385, 12543708]; 7alpha,12alpha-dihydroxycholest-4-en-3-one.
AMACR controls production of (25R)-3alpha,7alpha,12alpha-trihydroxy-5beta-cholestan-26-oyl-CoA, (25R)-3alpha,7alpha-Dihydroxy-5beta-cholestanoyl-CoA, (25S)-3alpha,7alpha,12alpha-Trihydroxy-5beta-cholestan-26-oyl-CoA, (25S)-3alpha,7alpha-Dihydroxy-5beta-cholestanoyl-CoA.
BAAT controls production of choloyl-CoA, coenzyme A, glycochenodeoxycholic acid, glycocholic acid, taurocholic acid; glycine [PMID 11980911]; taurine [PMID 10884298, 11980911]; taurochenodeoxycholic acid [PMID 2037576, 8034703, 10884298, 11980911, 12543708, 12663868 and 1 more].
CH25H controls production of 25-hydroxycholesterol, acceptor [PMID 9852097].
CYP27A1 controls production of 3alpha,7alpha-dihydroxy-5beta-cholestan-26-oic acid, 5beta-cholestane-3alpha,7alpha,12alpha-triol, 5beta-cholestane-3alpha,7alpha,26-triol, 5beta-cholestane-3alpha,7alpha-diol, 7alpha-hydroxy-3-oxo-4-cholestenoic acid; 3alpha,7alpha,12alpha-trihydroxy-5beta-cholestan-26-al, 3alpha,7alpha-dihydroxy-5beta-cholestan-26-al [PMID 1708392, 9660774]; 5beta-cholestane-3alpha,7alpha,12alpha,26-tetrol [PMID 1708392, 2019602, 9660774]; 26-hydroxycholesterol [PMID 1708392, 9660774, 10428977]; 3alpha,7alpha,12alpha-trihydroxy-5beta-cholestan-26-oic acid [PMID 1708392, 9210654, 9660774]; 3beta-hydroxycholest-5-en-26-oic acid [PMID 8078928, 9215552, 9660774, 14622972].
CYP39A1 controls production of (24S)-7alpha,24-dihydroxycholesterol [PMID 10748047].
CYP46A1 controls production of (24S)-24-hydroxycholesterol [PMID 10377398, 11969205, 14640697, 19286353].
CYP7A1 controls production of cholesterol [PMID 30709899]; 7alpha-hydroxycholesterol [PMID 2384150, 12093894, 12543708, 21147774]; 7alpha,26-dihydroxycholesterol [PMID 9802883, 10588945].
CYP7B1 controls production of 7alpha,26-dihydroxycholesterol [PMID 9802883, 10588945]; 7alpha,25-dihydroxycholesterol [PMID 10588945]; 3beta,7alpha-Dihydroxy-5-cholestenoate.
HSD17B4 controls production of 3alpha,7alpha,12alpha-trihydroxy-24-oxo-5beta-cholestan-26-oyl-CoA, 3alpha,7alpha,24-trihydroxy-5beta-cholestan-26-oyl-CoA, 3alpha,7alpha-dihydroxy-24-oxo-5beta-cholestan-26-oyl-CoA [PMID 8902629, 16766224]; 3alpha,7alpha,12alpha,24-tetrahydroxy-5beta-cholestan-26-oyl-CoA, 3alpha,7alpha-dihydroxy-5beta-cholest-24-enoyl-CoA.
HSD3B7 controls production of 7alpha,25-dihydroxy-4-cholesten-3-one, 7alpha-hydroxy-3-oxo-4-cholestenoic acid, 7alpha-hydroxycholesterol, C17331; 7alpha,26-dihydroxycholest-4-en-3-one, 7alpha-hydroxycholest-4-en-3-one [PMID 11067870, 12679481].
SCP2 controls production of 3alpha,7alpha,12alpha-trihydroxy-24-oxo-5beta-cholestan-26-oyl-CoA, choloyl-CoA, coenzyme A; propionyl-CoA [PMID 1703300, 8656081, 9245689, 10706581, 11734571, 12543708 and 1 more].
SLC27A5 controls production of (25R)-3alpha,7alpha-Dihydroxy-5beta-cholestanoyl-CoA, 3alpha,7alpha,12alpha-trihydroxy-5beta-cholestan-26-oic acid, 3alpha,7alpha-dihydroxy-5beta-cholestan-26-oic acid, chenodeoxycholic acid, chenodeoxycholoyl-CoA, coenzyme A; adenosine 5'-monophosphate [PMID 6639941, 16357361, 16868315, 17495600, 17901542]; (25R)-3alpha,7alpha,12alpha-trihydroxy-5beta-cholestan-26-oyl-CoA [PMID 10479480, 10749848, 11980911].
3alpha,7alpha-dihydroxy-5beta-cholestan-26-oic acid reacts with coenzyme A.
acceptor reacts with (25S)-3alpha,7alpha,12alpha-Trihydroxy-5beta-cholestan-26-oyl-CoA, (25S)-3alpha,7alpha-Dihydroxy-5beta-cholestanoyl-CoA.
coenzyme A reacts with 3alpha,7alpha,12alpha-trihydroxy-24-oxo-5beta-cholestan-26-oyl-CoA, 3alpha,7alpha,12alpha-trihydroxy-5beta-cholestan-26-oic acid, chenodeoxycholic acid, glycocholic acid, taurocholic acid.
glycine reacts with choloyl-CoA; chenodeoxycholoyl-CoA [PMID 6884990, 12810727].
choloyl-CoA reacts with propionyl-CoA, taurine.
taurine reacts with chenodeoxycholoyl-CoA [PMID 11980911].
adenosine 5'-monophosphate reacts with chenodeoxycholoyl-CoA [PMID 438652, 6173037, 10749848, 10884298, 15026425]; (25R)-3alpha,7alpha,12alpha-trihydroxy-5beta-cholestan-26-oyl-CoA, (25R)-3alpha,7alpha-Dihydroxy-5beta-cholestanoyl-CoA, diphosphoric acid.
cholesterol reacts with hydrogen donor.
hydrogen donor reacts with 3alpha,7alpha,12alpha-trihydroxy-5beta-cholest-24-en-26-oyl-CoA, 3alpha,7alpha-dihydroxy-5beta-cholest-24-enoyl-CoA.
chenodeoxycholoyl-CoA reacts with diphosphoric acid.
diphosphoric acid reacts with (25R)-3alpha,7alpha,12alpha-trihydroxy-5beta-cholestan-26-oyl-CoA, (25R)-3alpha,7alpha-Dihydroxy-5beta-cholestanoyl-CoA.

Genes (15): ACOX2, AKR1C4, AKR1D1, AMACR, BAAT, CH25H, CYP27A1, CYP39A1, CYP46A1, CYP7A1, CYP7B1, HSD17B4, HSD3B7, SCP2, SLC27A5
Small molecules (52): (24S)-24-hydroxycholesterol; (24S)-7alpha,24-dihydroxycholesterol; (25R)-3alpha,7alpha,12alpha-trihydroxy-5beta-cholestan-26-oyl-CoA; (25R)-3alpha,7alpha-Dihydroxy-5beta-cholestanoyl-CoA; (25S)-3alpha,7alpha,12alpha-Trihydroxy-5beta-cholestan-26-oyl-CoA; (25S)-3alpha,7alpha-Dihydroxy-5beta-cholestanoyl-CoA; 25-hydroxycholesterol; 26-hydroxycholesterol; 3alpha,7alpha,12alpha,24-tetrahydroxy-5beta-cholestan-26-oyl-CoA; 3alpha,7alpha,12alpha-trihydroxy-24-oxo-5beta-cholestan-26-oyl-CoA; 3alpha,7alpha,12alpha-trihydroxy-5beta-cholest-24-en-26-oyl-CoA; 3alpha,7alpha,12alpha-trihydroxy-5beta-cholestan-26-al; 3alpha,7alpha,12alpha-trihydroxy-5beta-cholestan-26-oic acid; 3alpha,7alpha,24-trihydroxy-5beta-cholestan-26-oyl-CoA; 3alpha,7alpha-dihydroxy-24-oxo-5beta-cholestan-26-oyl-CoA; 3alpha,7alpha-dihydroxy-5beta-cholest-24-enoyl-CoA; 3alpha,7alpha-dihydroxy-5beta-cholestan-26-al; 3alpha,7alpha-dihydroxy-5beta-cholestan-26-oic acid; 3beta,7alpha-Dihydroxy-5-cholestenoate; 3beta-hydroxycholest-5-en-26-oic acid; 5beta-cholestane-3alpha,7alpha,12alpha,26-tetrol; 5beta-cholestane-3alpha,7alpha,12alpha-triol; 5beta-cholestane-3alpha,7alpha,26-triol; 5beta-cholestane-3alpha,7alpha-diol; 7alpha,12alpha-dihydroxy-5beta-cholestan-3-one; 7alpha,12alpha-dihydroxycholest-4-en-3-one; 7alpha,25-dihydroxy-4-cholesten-3-one; 7alpha,25-dihydroxycholesterol; 7alpha,26-dihydroxycholest-4-en-3-one; 7alpha,26-dihydroxycholesterol; 7alpha-hydroxy-3-oxo-4-cholestenoic acid; 7alpha-hydroxy-5beta-cholestan-3-one; 7alpha-hydroxycholest-4-en-3-one; 7alpha-hydroxycholesterol; ATP; C17331; acceptor; adenosine 5'-monophosphate; chenodeoxycholic acid; chenodeoxycholoyl-CoA; cholesterol; choloyl-CoA; coenzyme A; diphosphoric acid; glycine; glycochenodeoxycholic acid; glycocholic acid; hydrogen donor; propionyl-CoA; taurine; taurochenodeoxycholic acid; taurocholic acid